Oligomerisation of dihydrolipoamide acetyltransferase (DLAT), increased leads to Proteostasis, impaired
Key event relationship 3577, AOP-Wiki
Upstream event: Oligomerisation of dihydrolipoamide acetyltransferase (DLAT), increased
Downstream event: Proteostasis, impaired

Part of:
- Increase of intracellular copper leading to cuproptosis via interference with energy metabolism (AOP 590)